MNXR151869: ATP:D-glycero-beta-D-manno-heptose 7-phosphate 1-phosphotransferase

Reaction: H(+) + ADP + D-glycero-beta-D-manno-heptose 1,7-bisphosphate = ATP + D-glycero-beta-D-manno-heptose 7-phosphate
Mass and charge balanced.
Compounds:
- H(+) (MNXM1; mnx:PROTON), H, charge 1, SMILES [H+]
- ADP (MNXM40333; chebi:456216), C10H12N5O10P2, charge -3, SMILES NC1=NC=NC2=C1N=CN2[C@@H]1O[C@H](COP(=O)([O-])OP(=O)([O-])[O-])[C@@H](O)[C@H]1O
- D-glycero-beta-D-manno-heptose 1,7-bisphosphate (MNXM731697; chebi:60208), C7H12O13P2, charge -4, SMILES O=P([O-])([O-])OC[C@@H](O)[C@H]1O[C@@H](OP(=O)([O-])[O-])[C@@H](O)[C@@H](O)[C@@H]1O
- ATP (MNXM3; chebi:30616), C10H12N5O13P3, charge -4, SMILES NC1=NC=NC2=C1N=CN2[C@@H]1O[C@H](COP(=O)([O-])OP(=O)([O-])OP(=O)([O-])[O-])[C@@H](O)[C@H]1O
- D-glycero-beta-D-manno-heptose 7-phosphate (MNXM739659; chebi:60204), C7H13O10P, charge -2, SMILES O=P([O-])([O-])OC[C@@H](O)[C@H]1O[C@@H](O)[C@@H](O)[C@@H](O)[C@@H]1O
EC numbers: 2.7.1.167 (D-glycero-beta-D-manno-heptose-7-phosphate kinase)

The same reaction in each source database:
- KEGG R05646 (ATP:D-glycero-beta-D-manno-heptose 7-phosphate 1-phosphotransferase): ATP + D-glycero-beta-D-manno-Heptose 7-phosphate <=> ADP + D-glycero-beta-D-manno-Heptose 1,7-bisphosphate
- Rhea 27473: D-glycero-beta-D-manno-heptose 7-phosphate + ATP = D-glycero-beta-D-manno-heptose 1,7-bisphosphate + ADP + H(+)
- ModelSEED rxn03918 (ATP:D-glycero-beta-D-manno-heptose 7-phosphate 1-phosphotransferase; D-glycero-D-manno-heptose 7-phosphate kinase; D-glycero-D-manno-heptose7-phosphatekinase; R05646): ATP + D-Glycero-D-manno-heptose7-phosphate = ADP + H+ + D-Glycero-D-manno-heptose1-7-bisphosphate
- ModelSEED rxn13931 (D-glycero-D-manno-heptose 7-phosphate kinase; ATP:D-glycero-beta-D-manno-heptose 7-phosphate 1-phosphotransferase; D-glycero-D-manno-heptose7-phosphatekinase; GMHEPK): ATP + D-Glycero-D-manno-heptose7-phosphate = ADP + H+ + D-Glycero-D-manno-heptose1-7-bisphosphate
- ModelSEED rxn13941 (D-glycero-D-manno-heptose 7-phosphate kinase; ATP:D-glycero-beta-D-manno-heptose 7-phosphate 1-phosphotransferase; D-glycero-D-manno-heptose7-phosphatekinase): ATP + D-Glycero-D-manno-heptose7-phosphate = ADP + H+ + D-Glycero-D-manno-heptose1-7-bisphosphate
